Pathophysiological Pathway Leading to the Development of Valve Calcification in Chronic Kidney Disease
Valvular Heart Disease in Patients with Chronic Kidney Disease. Konstantina Kipourou, et al. Eur Cardiol. 2022 Feb;17:e02. PMC8819604, F3

Possible Homo sapiens genes, matched automatically to the figure's text: FGF23, PTH, LPA, PCSK9
